A drug

Properties:
Formula: C38H42N3O4S. Na
Exact mass: 659.2794
Mol weight: 659.81

Efficacy:
Anti-inflammatory, Leukotriene synthesis inhibitor

Targets:
ALOX5AP

Pathways of the targets:
Fc epsilon RI signaling pathway (hsa04664)

This drug is Fiboflapon sodium (USAN).
KEGG drug D10122

Classification:
Target-based classification of drugs > Not elsewhere classified > Organismal systems > Immune system > ALOX5AP

Comment:
Treatment of asthma and COPD
Chemical structure group: DG02039

Cross-references:
CAS: 1196070-26-4
PubChem: 135626840
LigandBox: D10122
